Pathway figure: Strategies to inhibit insulin induced PCa invasion and plasticity
Paper: Insulin Enhances Migration and Invasion in Prostate Cancer Cells by Up-Regulation of FOXC2. Phoebe L. Sarkar, et al. Front Endocrinol (Lausanne). 2019;10:481. PMC6652804, Figure 8
Candidate Homo sapiens genes, from OCR of the figure and alias matching: PIK3CD, MAPK3, MAPK1, FOXC2, FLVCR1, PIK3CA, PIK3CB, PIK3R6, PIK3R5, PIK3R4, PIK3CG, PIK3R3

Caption: Strategies to inhibit insulin induced PCa invasion and plasticity. This study shows insulin receptors in PCa cells can signal through a combination of PI3K/Akt and RAS/RAF/MAPK pathways, and in LNCaP cells, up-regulate FOXC2 transcription factor, which then activates transcription of a series of EMT and NE markers, to promote gain of cell invasion and migration. This pathway can be blocked top-down by reducing ADT-induced systemic hyperinsulinemia in PCa patients through use of anti-diabetic drug such as metformin, to reduce circulating insulin levels and ligand availability for insulin receptors in PCa cells. Alternatively, signaling may also be targeted downstream of the insulin receptors by targeting PI3K and MAPK pathways with small molecule inhibitors. Direct inhibition of insulin receptors, either IR or IGF1R, leads to worsening of insulin resistance and hyperinsulinemia in patients and are not viable for clinical use in PCa ().
